Caption: KEGG methane metabolism pathway with EC gene numbers in different groups highlighted in three colors. The green color represents group C, whereas pink and purple colors represent the group T1 and T2, respectively. The differential abundance for KEGG methane metabolism function was analyzed using DESeq2 and the significant difference in the EC is marked with red asterik. C, control group (no replacement of concentrate with oat brewery waste); T1, test group 1 where oat brewery waste was replaced the equal proportion of concentrate (w/w) and constituted 20% of the total diet; T2, test group 2 where oat brewery waste replaced the equal proportion of concentrate (w/w) and constituted 30% of the total diet
Paper: Effect of replacing concentrate diet with oat brewery waste on enteric methane emissions, nutrients intake, digestibility and compositional and functional abundances of rumen microbiota in growing male sheep. Vedant Jayeshkumar Prajapati, et al. Front Microbiol. 2026 Jan 27;17(NA). PMC12886344, F8
Pathway figure: KEGG methane metabolism pathway with EC gene numbers in different groups highlighted in three colors
